Organism: Homo sapiens
Category: Metabolite Pathway / Drug Action

Description:
This pathway illustrates the ibutilide targets involved in antiarrhythmic therapy. Contractile activity of cardiac myocytes is elicited via action potentials mediated by a number of ion channel proteins. During rest, or diastole, cells maintain a negative membrane potential; i.e. the inside the cell is negatively charged relative to the cellsŠ—È extracellular environment. Membrane ion pumps, such as the sodium-potassium ATPase and sodium-calcium exchanger (NCX), maintain low intracellular sodium (5 mM) and calcium (100 nM) concentrations and high intracellular potassium (140 mM) concentrations. Conversely, extracellular concentrations of sodium (140 mM) and calcium (1.8 mM) are relatively high and extracellular potassium concentrations are low (5 mM). At rest, the cardiac cell membrane is impermeable to sodium and calcium ions, but is permeable to potassium ions via inward rectifier potassium channels (I-K1), which allow an outward flow of potassium ions down their concentration gradient. The positive outflow of potassium ions aids in maintaining the negative intracellular electric potential. When cells reach a critical threshold potential, voltage-gated sodium channels (I-Na) open and the rapid influx of positive sodium ions into the cell occurs as the ions travel down their electrochemical gradient. This is known as the rapid depolarization or upstroke phase of the cardiac action potential. Sodium channels then close and rapidly activated potassium channels such as the voltage-gated transient outward delayed rectifying potassium channel (I-Kto) and the voltage-gated ultra rapid delayed rectifying potassium channel (I-Kur) open. These events make up the early repolarization phase during which potassium ions flow out of the cell and sodium ions are continually pumped out. During the next phase, known as the plateau phase, calcium L-type channels (I-CaL) open and the resulting influx of calcium ions roughly balances the outward flow of potassium channels. During the final repolarization phase, the voltage-gated rapid (I-Kr) and slow (I-Ks) delayed rectifying potassium channels open increasing the outflow of potassium ions and repolarizing the cell. The extra sodium and calcium ions that entered the cell during the action potential are extruded via sodium-potassium ATPases and NCX and intra- and extracellular ion concentrations are restored. In specialized pacemaker cells, gradual depolarization to threshold occurs via funny channels (I-f). Ibutilide is a Class III antiarrhythmic drug that blocks potassium current through the voltage-gated rapid delayed rectifying potassium channel (I-Kr). I-Kr is partially responsible for the final repolarization phase of the cardiac myocyte action potential. As such, I-Kr antagonism delays repolarization and increases action potential duration. Ibutilide also activates a slow inward sodium current (not shown) which likely contributes to action potential prolongation. Ibutilide may be used to treat atrial fibrillation or atrial flutter. It may cause Torsades de Pointes in up to 6% of patients.

Reactions and transport:
1. Transport: 3 Sodium [Extracellular Space] + Calcium [Cytosol] => Calcium [Extracellular Space] + 3 Sodium [Cytosol]; transporter: Sodium/calcium exchanger 1 (SLC8A1)
2. Transport: Potassium [Cytosol] => Potassium [Extracellular Space]; transporter: Potassium channel subfamily K member 1 (KCNK1), ATP-sensitive inward rectifier potassium channel (IKATP) (KCNJ8, ABCC8, KCNJ11, ABCC9), Voltage-gated rapid delayed rectifying potassium channel (IKr) (KCNE2, KCNH2, ALG10B), Inward rectifier potassium channel (IK1) (KCNJ2, KCNJ4), Voltage-gated slow delayed rectifying potassium channel (IK5) (KCNQ1, KCNE1), Voltage-gated ultra rapid delayed rectifying potassium channel (DLG1, KCNA5), Voltage-gated rapidly activating transient outward delayed rectifying potassium channel (IKto) (KCNIP2, KCND3), Acetylcholine-activated potassium channel (IKACh) (KCNJ5, KCNJ3)
3. Transport: Sodium [Extracellular Space] + Potassium [Cytosol] => Sodium [Cytosol] + Potassium [Extracellular Space]; transporter: Potassium/sodium hyperpolarization-activated cyclic nucleotide-gated channel 4 (HCN4)
4. Transport: 3 Sodium [Cytosol] + 2 Potassium [Extracellular Space] => 3 Sodium [Extracellular Space] + 2 Potassium [Cytosol]; transporter: Sodium/potassium ATPase (ATP1B2, ATP1A1, ATP1B1, FXYD2, ATP1A4, ATP1A2, ATP1B3, ATP1A3)
5. Transport: Sodium [Extracellular Space] => Sodium [Cytosol]; transporter: Voltage-gated sodium channel (INa) (SCN5A, SNTB1, SNTB2, SNTA1)
6. Transport: Calcium [Extracellular Space] => Calcium [Cytosol]; transporter: Voltage-gated T-type calcium channel (ICaT) (CACNA1G, CACNA1H), Voltage-depenent L-type calcium channel (CACNA2D2, CACNB1, CACNA1C)
7. Transport: Calcium [Cytosol] => Calcium [sarcoplasmic reticulum]; transporter: Ryanodine receptor 2 (RYR2)
8. Adenosine triphosphate [Cardiomyocyte, Cytosol] + Water [Cardiomyocyte, Cytosol] + Calcium [Cardiomyocyte, Cytosol] => Adenosine diphosphate [Cardiomyocyte, Cytosol] + Phosphate [Cardiomyocyte, Cytosol] + Calcium [Cardiomyocyte, sarcoplasmic reticulum]; catalysed by Sarcoplasmic/endoplasmic reticulum calcium ATPase 2 (ATP2A2) in sarcoplasmic reticulum; EC 3.6.3.8
9. Troponin + Calcium => Calcium_Troponin; in Cytoplasm

Regulation:
Inhibition (-): Ibutilide inhibition of Voltage-gated rapid delayed rectifying potassium channel (IKr); Ibutilide [Extracellular Space]; Voltage-gated rapid delayed rectifying potassium channel (IKr) (ALG10B, KCNE2, KCNH2) [Cell Membrane]
Activation (+): cAMP-dependent protein kinase catalytic subunit alpha (PRKACA) [Cytosol]; cAMP-dependent protein kinase type I-alpha regulatory subunit (PRKAR1A) [Cytosol]; G-protein signalling cascade; Beta-1 adrenergic receptor (ADRB1) [Cell Membrane]
Activation (+): cAMP-dependent protein kinase catalytic subunit alpha (PRKACA) [Cytosol]; cAMP-dependent protein kinase catalytic subunit alpha activates Voltage-depenent L-type calcium channel; Voltage-depenent L-type calcium channel (CACNA2D2, CACNA1C, CACNB1) [Cell Membrane]
Activation (+): cAMP-dependent protein kinase catalytic subunit alpha (PRKACA) [Cytosol]; cAMP-dependent protein kinase catalytic subunit alpha activates Ryanodine receptor 2; Ryanodine receptor 2 (RYR2) [sarcoplasmic reticulum]
Activation (+): Calcium [Cytosol]; Calcium activates Ryanodine receptor 2; Ryanodine receptor 2 (RYR2) [sarcoplasmic reticulum]
Activation (+): G-protein signalling cascade; Muscarinic acetylcholine receptor M2 (CHRM2) [Cell Membrane]; Acetylcholine-activated potassium channel (IKACh) (KCNJ5, KCNJ3)
Inhibition (-): Cardiac phospholamban inhibits Sarcoplasmic/endoplasmic reticulum calcium ATPase 2; Sarcoplasmic/endoplasmic reticulum calcium ATPase 2 (ATP2A2); Cardiac phospholamban (PLN) [sarcoplasmic reticulum]
[Calcium:Troponin] activates (+) Tropomyosin (TPM1, TPM2)

Linked pathways:
Muscle Contraction via Tropomyosin; Ibutilide inhibition of Voltage-gated rapid delayed rectifying potassium channel (IKr); G-protein signalling cascade; Cardiac phospholamban inhibits Sarcoplasmic/endoplasmic reticulum calcium ATPase 2; cAMP-dependent protein kinase catalytic subunit alpha activates Voltage-depenent L-type calcium channel; cAMP-dependent protein kinase catalytic subunit alpha activates Ryanodine receptor 2; Calcium activates Ryanodine receptor 2

Proteins:
Sodium/potassium-transporting ATPase subunit alpha-3 (ATP1A3, P13637); Ryanodine receptor 2 (RYR2, Q92736); ATP-binding cassette sub-family C member 8 (ABCC8, Q09428); Sodium channel protein type 5 subunit alpha (SCN5A, Q14524); ATPase, (Na+)/K+ transporting, beta 4 polypeptide (B7ZKV8); Sodium/potassium-transporting ATPase subunit gamma (FXYD2, P54710); Beta-1-syntrophin (SNTB1, Q13884); Troponin; ATP-binding cassette sub-family C member 9 (ABCC9, O60706); Sodium/potassium-transporting ATPase subunit beta-3 (ATP1B3, P54709); Potassium voltage-gated channel subfamily A member 5 (KCNA5, P22460); Disks large homolog 1 (DLG1, Q12959); Sarcoplasmic/endoplasmic reticulum calcium ATPase 2 (ATP2A2, P16615); Sodium/calcium exchanger 1 (SLC8A1, P32418); Inward rectifier potassium channel 2 (KCNJ2, P63252); Muscarinic acetylcholine receptor M2 (CHRM2, P08172); cAMP-dependent protein kinase catalytic subunit alpha (PRKACA, P17612); Sodium/potassium-transporting ATPase subunit beta-1 (ATP1B1, P05026); Sodium/potassium-transporting ATPase subunit beta-2 (ATP1B2, P14415); Voltage-dependent L-type calcium channel subunit alpha-1C (CACNA1C, Q13936); Potassium voltage-gated channel subfamily H member 2 (KCNH2, Q12809); Beta-2-syntrophin (SNTB2, Q13425); Alpha-1-syntrophin (SNTA1, Q13424); Potassium voltage-gated channel subfamily KQT member 1 (KCNQ1, P51787); Sodium/potassium-transporting ATPase subunit alpha-4 (ATP1A4, Q13733); Cardiac phospholamban (PLN, P26678); Potassium/sodium hyperpolarization-activated cyclic nucleotide-gated channel 4 (HCN4, Q9Y3Q4); Sodium/potassium-transporting ATPase subunit alpha-1 (ATP1A1, P05023); Voltage-dependent calcium channel subunit alpha-2/delta-2 (CACNA2D2, Q9NY47); Voltage-dependent T-type calcium channel subunit alpha-1G (CACNA1G, O43497); ATP-sensitive inward rectifier potassium channel 11 (KCNJ11, Q14654); Voltage-dependent T-type calcium channel subunit alpha-1H (CACNA1H, O95180); Voltage-dependent L-type calcium channel subunit beta-1 (CACNB1, Q02641); Beta-1 adrenergic receptor (ADRB1, P08588); cAMP-dependent protein kinase type I-alpha regulatory subunit (PRKAR1A, P10644); Potassium voltage-gated channel subfamily E member 1 (KCNE1, P15382); Kv channel-interacting protein 2 (KCNIP2, Q9NS61); Potassium voltage-gated channel subfamily E member 2 (KCNE2, Q9Y6J6); G protein-activated inward rectifier potassium channel 1 (KCNJ3, P48549); G protein-activated inward rectifier potassium channel 4 (KCNJ5, P48544); Inward rectifier potassium channel 4 (KCNJ4, P48050); Potassium voltage-gated channel subfamily D member 3 (KCND3, Q9UK17); Potassium channel subfamily K member 1 (KCNK1, O00180); Sodium/potassium-transporting ATPase subunit alpha-2 (ATP1A2, P50993); ATP-sensitive inward rectifier potassium channel 8 (KCNJ8, Q15842); Putative Dol-P-Glc:Glc(2)Man(9)GlcNAc(2)-PP-Dol alpha-1,2-glucosyltransferase (ALG10B, Q5I7T1); Tropomyosin beta chain (TPM2, P07951); Tropomyosin alpha-1 chain (TPM1, P09493)

Metabolites:
Adenosine diphosphate; Adenosine triphosphate; Calcium; Ibutilide; Phosphate; Potassium; Sodium; Water

References:
PMID 17139288, PMID 11034315, PMID 11101505, PMID 15368194, PMID 19412172, PMID 8159766, PMID 9600240, PMID 14525949

Pathway: Ibutilide Action Pathway (SMP0000332, PW000385)